Pathway figure: Regulation of the Hippo signaling pathway in mammalian cells
Paper: Targeting the Hippo Signaling Pathway for Tissue Regeneration and Cancer Therapy. Wen Chun Juan, et al. Genes (Basel). 2016 Sep;7(9):55. PMC5042386, F2
Candidate Homo sapiens genes, from OCR of the figure and alias matching: PATJ, MPDZ, APC, NF2, CTNNB1, RHO, PTPN14, MST1, LATS1, LATS2, AMOT, TEAD1, TEAD2, TEAD4, TEAD3
Candidate Mus musculus genes, from OCR of the figure and alias matching: Patj, Mpdz, Apc, Nf2, Ctnnb1, Rho, Ptpn14, Mst1, Lats1, Lats2, Amot, Tead1, Tead2, Tead4, Tead3

Caption: Regulation of the Hippo signaling pathway in mammalian cells. The Hippo pathway is regulated by several upstream regulators: (1) proteins involved in cell polarity; (2) WNT and GPCR signaling; (3) components of the adherens and tight junctions. Pointed arrowheads represent activating interactions, whereas blunt arrowheads represent interactions that are inhibitory.
